Candidate Homo sapiens genes, from OCR of the figure and alias matching: STAT3, HDAC4, ATF4, MEG3

Caption: The dual roles of microRNAs in MM. microRNAs have the capacity to influence both the expressions of oncogenes and tumour suppressor genes. The upregulation of miR-21, miR-221/222, and miR-17-92 causes the deactivation of the BIM, SOCS1, and IL6-JAK-STAT3 pathways, which results in the activation of the Mcl-1, Bcl-XL, and c-Myc oncogenes and the suppression of the activity of the p53 gene through the LncRNAs PTV1, MALAT1, and MEG. In other pathways, the activation of miIR145-3p led to increased rates of the pro-apoptotic protein BCL2L11, and the inactivation of mTORC1 led to activation of the autophagic flux, which in turn led to increased autophagy and cell death. Both effects were caused by an increase in the rate of autophagy. miRNA-338-3p served as a substrate for circ_000784, which in turn activated the PI3K/AKT signalling pathway, as well as chemokines and cytokines, ultimately leading to the activation of hsa_circRNA_101237. Circ_0007841 revealed its oncogene activity via the miRNA-338-3p/BRD4 complex to boost cell proliferation and the processes of the cell cycle, hence bypassing the cell apoptosis and senescence pathway. Patients with multiple myeloma had significantly decreased levels of circ-MYBL2 expression in both bone marrow and serum, which is indicative of a poor prognosis owing to the advanced clinical stage of their disease and other variables. However, treatment with exogenous circ-MYBL2 resulted in a significant increase in the rate at which MM cells succumbed, as well as improved DNA synthesis and machinery for proliferation. Overexpression of miR-155 led to a dose- and time-dependent increase in drug-resistant multiple myeloma cells’ sensitivity to the anticancer drug bortezomib. In addition, the levels of miR-125a, miR-21, miR-221/222, miR-451, and miR-155 are increased in MM cells, which boosts the cell cycle, cell proliferation, and survival rate, as well as the likelihood of developing resistance to anti-myeloma therapy. miR: microRNA, BIM: Bcl-2-like protein 11, SOCS: Suppressors of cytokine signalling, IL6: Interleukin-6, JAK: Janus kinase, STAT: Signal transducer and activator of transcription, p53: tumour protein p53, Mcl-1: Myeloid cell leukemia-1, Bcl-XL: B-cell lymphoma-extra-large, c-Myc: c-myelocytomatosis oncogene product, mTOR: mammalian target of rapamycin complex 1, LncRNAs: Long Non-coding RNA, PTV1: plasmacytoma variant translocation 1, MALAT1: metastasis-associated lung adenocarcinoma transcript 1, MEG: maternally expressed gene, BCL2L11: Bcl-2-like protein 11, PI3K/AKT: Phosphatidylinositol-3-Kinase and Protein Kinase B, and BRD4: Bromodomain Containing 4.
Paper: The Role of Epigenetics in the Development and Progression of Multiple Myeloma. Nor Hayati Ismail, et al. Biomedicines. 2022 Nov;10(11):2767. PMC9687797, F3
Pathway figure: Epigenetics in the Development and Progression of Multiple Myeloma
